11,12-dihydroxyeicosatrienoic acid
Mus musculus, Comparative Toxicogenomics Database, MeSH C410128

Interactions in context:
- [Arsenites results in increased expression of and results in increased activity of EPHX2 protein] which results in increased abundance of 11,12-dihydroxyeicosatrienoic acid (PMID 22680237)
- EPHX2 gene mutant form inhibits the reaction [Lipopolysaccharides results in increased abundance of 11,12-dihydroxyeicosatrienoic acid] (PMID 19896470)
- EPHX2 gene mutant form promotes the reaction [[Lipopolysaccharides co-treated with Aspirin] results in decreased abundance of 11,12-dihydroxyeicosatrienoic acid] (PMID 19896470)
- EPHX2 gene mutant form promotes the reaction [[Lipopolysaccharides co-treated with MK-886] results in decreased abundance of 11,12-dihydroxyeicosatrienoic acid] (PMID 19896470)
- EPHX2 protein results in increased chemical synthesis of 11,12-dihydroxyeicosatrienoic acid (PMID 25377915)

Effects on cell and tissue processes:
- EPHX1 gene mutant form promotes the reaction [[EPHX2 gene mutant form results in decreased epoxide metabolic process] which results in decreased chemical synthesis of 11,12-dihydroxyeicosatrienoic acid], in Serum (PMID 29298899)
- [EPHX2 gene mutant form results in decreased epoxide metabolic process] which results in decreased chemical synthesis of 11,12-dihydroxyeicosatrienoic acid, in Serum (PMID 29298899)
- [Heroin affects fatty acid metabolic process] which results in increased abundance of 11,12-dihydroxyeicosatrienoic acid, in Liver (PMID 36502556)
- [Docosahexaenoic Acids affects oxylipin metabolic process] which results in decreased abundance of 11,12-dihydroxyeicosatrienoic acid, in Plasma (PMID 26219414)
